MNXR199469: medium-chain-fatty-acid--[acyl-carrier-protein] ligase

Reaction: diphosphate + a (3R)-3-isocyanyl-fatty acyl-[acp] + AMP = a (3R)-3-isocyanyl-fatty acid + ATP + a soluble [acyl-carrier protein]
Not balanced or not checked.
Compounds:
- diphosphate (MNXM11; chebi:33019), HO7P2, charge -3, SMILES [H]OP(=O)([O-])OP(=O)([O-])[O-]
- a (3R)-3-isocyanyl-fatty acyl-[acp] (MNXM1563090; metacycM:R-3-Isocyanyl-Fattyacyl-ACP), C18H27N4O9PS*3, charge -1, SMILES [*]N[C@@H](COP(=O)([O-])OCC(C)(C)[C@@H](O)C(=O)NCCC(=O)NCCSC(=O)C[C@@H]([*])[N+]#[C-])C([*])=O
- AMP (MNXM728294; chebi:456215), C10H12N5O7P, charge -2, SMILES NC1=NC=NC2=C1N=CN2[C@@H]1O[C@H](COP(=O)([O-])[O-])[C@@H](O)[C@H]1O
- a (3R)-3-isocyanyl-fatty acid (MNXM1562761; metacycM:CPD-24909), C4H3NO2*, charge -1, SMILES [*][C@H](CC(=O)[O-])[N+]#[C-]
- ATP (MNXM3; chebi:30616), C10H12N5O13P3, charge -4, SMILES NC1=NC=NC2=C1N=CN2[C@@H]1O[C@H](COP(=O)([O-])OP(=O)([O-])OP(=O)([O-])[O-])[C@@H](O)[C@H]1O
- a soluble [acyl-carrier protein] (MNXM740695; metacycM:ACP), C14H25N3O8PS*2, charge -1, SMILES [*]N[C@@H](COP(=O)([O-])OCC(C)(C)[C@@H](O)C(=O)NCCC(=O)NCCS)C([*])=O
EC numbers: 6.2.1.47 (medium-chain-fatty-acid--[acyl-carrier-protein] ligase)

The same reaction in each source database:
- MetaCyc RXN-22676: a (3R)-3-isocyanyl-fatty acid + a soluble [acyl-carrier protein] + ATP => a (3R)-3-isocyanyl-fatty acyl-[acp] + AMP + diphosphate
